PKN1
Type: protein
Organism: Homo sapiens
Identifier: Q16512
Protein name: Serine/threonine-protein kinase N1

Curated causal relations that act on it:
1. RHOA (Transforming protein RhoA) up-regulates the activity of PKN1 by binding.
  Evidence (PMID 27270401; Mus musculus, bone marrow-derived macrophage; no): PKNs bind to human pyrin and phosphorylate S208 and S242. Pyrin forms an inflammasome when mutant or in response to bacterial modification of the GTPase RhoA. We found that RhoA activated the serine-threonine kinases PKN1 and PKN2 that bind and phosphorylate pyrin. Phosphorylated pyrin bound to 14-3-3 proteins, regulatory proteins that in turn blocked the pyrin inflammasome.
2. CDK1 (Cyclin-dependent kinase 1) up-regulates the activity of PKN1 by phosphorylation at Ser533 (ATGTGTFsPGASPGS), Ser537 (GTFSPGAsPGSEART), Ser562 (LGTDSDSsPQKSSRD), Ser916 (TGEAPTLsPPRDARP).
  Evidence (PMID 31981797; Homo sapiens, HeLa cell): CDK1 phosphorylates PKN1 at S533, S537, S562, and S916 in vitro and in cells during drug-induced mitotic arrest. Immunofluorescence staining further confirmed that PKN1 phosphorylation occurs during normal mitosis in a CDK1-dependent manner.Knockdown of PKN1 significantly inhibited anchorage-independent growth and migration without affecting proliferation in multiple cancer cell lines.
3. PDPK1 (3-phosphoinositide-dependent protein kinase 1) up-regulates PKN1 by phosphorylation at Thr774 (GYGDRTStFCGTPEF).
  Evidence (PMID 10753910; Homo sapiens): It is shown that activation in vitro and in vivo involves the activation loop phosphorylation of prk1/2 by 3-phosphoinositide-dependent protein kinase-1 (pdk1) /pdk1 phosphorylates the prks at their conserved activation loop threonines (thr-774 and thr-816 for prk1 and prk2, respectively)
4. PKN1 (Serine/threonine-protein kinase N1) up-regulates the activity of PKN1 by phosphorylation at Thr531 (PNATGTGtFSPGASP), Thr64 (ENLRRATtDLGRSLG), Ser374 (GLYSRSGsLSGRSSL).
  Evidence (PMID 10467162; in vitro): Autophosphorylation of wild-type PKN increased the protein kinase activity, however, substitution of Thr64, Ser374, or Thr531 in the regulatory region of PKN with alanine, abolished this effect.
5. IPA-3 (chemical) down-regulates the activity of PKN1 by chemical inhibition.
  Evidence (PMID 23894351; Homo sapiens, hepatobiliary carcinoma cell): In the current study, an allosteric small molecule PAK1 inhibitor, IPA-3, was evaluated for the potential in suppressing hepatocarcinogenesis. Consistent with other reports, inhibition of PAK1 activity was observed in several human HCC cell lines treated with various dosages of IPA-3.